Organism: Pseudomonas fluorescens (strain SBW25)

Member: Cyclic pyranopterin monophosphate synthase, gene moaC (PFLU_0995), UniProt C3KEA5, EC 4.6.1.17
  (8S)-3',8-cyclo-7,8-dihydroguanosine 5'-triphosphate = cyclic pyranopterin phosphate + diphosphate [RHEA:49580]
  Function: Catalyzes the conversion of (8S)-3',8-cyclo-7,8-dihydroguanosine 5'-triphosphate to cyclic pyranopterin monophosphate (cPMP).
  Evidence for the pathway: by sequence model

Pathway: molybdopterin biosynthesis (cofactor biosynthesis) in Pseudomonas fluorescens (strain SBW25).
